Equation: L-ornithine + NADH + O2 = N(5)-hydroxy-L-ornithine + NAD(+) + H2O
Left side:
- L-ornithine [L-ornithinium(1+)]: CHEBI:46911; formula C5H13N2O2, charge 1; SMILES [NH3+]CCC[C@H]([NH3+])C(=O)[O-]
- NADH [NADH(2−)]: CHEBI:57945; formula C21H27N7O14P2, charge -2; SMILES NC(=O)C1=CN([C@@H]2O[C@H](COP(=O)([O-])OP(=O)([O-])OC[C@H]3O[C@@H](n4cnc5c(N)ncnc54)[C@H](O)[C@@H]3O)[C@@H](O)[C@H]2O)C=CC1
- O2 [dioxygen]: CHEBI:15379; formula O2, charge 0; SMILES O=O
Right side:
- N(5)-hydroxy-L-ornithine [N5-hydroxy-L-ornithine zwitterion]: CHEBI:78275; formula C5H12N2O3, charge 0; SMILES [NH3+][C@@H](CCCNO)C(=O)[O-]
- NAD(+) [NAD(1−)]: CHEBI:57540; formula C21H26N7O14P2, charge -1; SMILES NC(=O)c1ccc[n+]([C@@H]2O[C@H](COP(=O)([O-])OP(=O)([O-])OC[C@H]3O[C@@H](n4cnc5c(N)ncnc54)[C@H](O)[C@@H]3O)[C@@H](O)[C@H]2O)c1
- H2O [water]: CHEBI:15377; formula H2O, charge 0; SMILES O
Reaction SMILES (left to right): [NH3+]CCC[C@H]([NH3+])C(=O)[O-].NC(=O)C1=CN([C@@H]2O[C@H](COP(=O)([O-])OP(=O)([O-])OC[C@H]3O[C@@H](N4C=NC5=C4N=CN=C5N)[C@H](O)[C@@H]3O)[C@@H](O)[C@H]2O)C=CC1.O=O>>[NH3+][C@@H](CCCNO)C(=O)[O-].NC(=O)C1=CC=C[N+]([C@@H]2O[C@H](COP(=O)([O-])OP(=O)([O-])OC[C@H]3O[C@@H](N4C=NC5=C4N=CN=C5N)[C@H](O)[C@@H]3O)[C@@H](O)[C@H]2O)=C1.[H]O[H]
Status: approved, chemically balanced.

Enzymes curated in Swiss-Prot (14 proteins, 14 organisms):
- Ajellomyces capsulatus (Darling's disease fungus) (Histoplasma capsulatum): SID1 (B2KWI1; experimental; PMID:18404210)
- Aspergillus fumigatus (strain ATCC MYA-4609 / CBS 101355 / FGSC A1100 / Af293) (Neosartorya fumigata): sidA (E9QYP0; experimental; PMID:20614882, PMID:20650894)
- Aspergillus oryzae (strain ATCC 42149 / RIB 40) (Yellow koji mold): dffA (Q2TZB2; experimental; PMID:16233371)
- Mycosarcoma maydis (Corn smut fungus) (Ustilago maydis): SID1 (P56584; experimental; PMID:8430103)
- Arthrobotrys oligospora (strain ATCC 24927 / CBS 115.81 / DSM 1491) (Nematode-trapping fungus) (Didymozoophaga oligospora): Ao414 (G1XSR6; curator inference; PMID:38340066)
- Aspergillus nidulans (strain FGSC A4 / ATCC 38163 / CBS 112.46 / NRRL 194 / M139) (Emericella nidulans): sidA (G5EB76; by similarity)
- Beauveria bassiana (strain ARSEF 2860) (White muscardine disease fungus) (Tritirachium shiotae): SIDA (J4W6X9; by similarity)
- Ceriporiopsis subvermispora (strain B) (White-rot fungus) (Gelatoporia subvermispora): SMO1 (M2PP75; by similarity)
- Cochliobolus heterostrophus (strain C4 / ATCC 48331 / race T) (Southern corn leaf blight fungus) (Bipolaris maydis): SIDA2 (N4WYI1; by similarity)
- Coprinopsis cinerea (strain Okayama-7 / 130 / ATCC MYA-4618 / FGSC 9003) (Inky cap fungus) (Hormographiella aspergillata): cpf2 (A8NF99; by similarity)
- Gibberella zeae (strain ATCC MYA-4620 / CBS 123657 / FGSC 9075 / NRRL 31084 / PH-1) (Wheat head blight fungus) (Fusarium graminearum): SID1 (I1RN13; by similarity)
- Omphalotus olearius (Jack o'lantern): omo1 (Q52UT0; by similarity)
- Schizosaccharomyces pombe (strain 972 / ATCC 24843) (Fission yeast): sib2 (Q9P7T0; by similarity)
- Trichophyton mentagrophytes (strain ATCC MYA-4681 / CBS 112371) (Arthroderma benhamiae): sidA (D4AU57; by similarity)

Literature: PMID:20614882, PMID:16233371, PMID:8430103, PMID:22928747, PMID:20650894

Enzyme classification: EC 1.14.13.196, L-ornithine N(5)-monooxygenase [NAD(P)H]
Cross-references: MetaCyc RXN-13783; KEGG R10790
Rhea entry RHEA:41512.
